Relations of Homo sapiens OR6C76 in Comparative Toxicogenomics Database, through Pathway Commons

OR6C76 is affected by 4,4'-sulfonyldiphenol [PMID 31601247]; bisphenol A [PMID 31601247].